Ionotropic glutamate receptor pathway

Organism: multiple species (generic pathway)
Source: PANTHER Pathway P00037

Ionotropic Glutamate Receptors (iGluRs) are responsible for fast, reliable neutortansmission in the vertebrate central nervous system, i.e. they mediate signals associated with all 5 senses in brain and spinal cord, and are essential for learning and memory. Activity of iGluRs and levels of glutamate are tightly controlled by metabotropic glutamate receptors, and secondarily by other receptor types.
Website=http://www.bris.ac.uk/Depts/Synaptic/info/glutamate.html
Website=http://www.georgetown.edu/departments/pharmacology/sheng.pdf

Steps (the source gives no order; links and order are inferred where one step's product is used by another):

1. Heterodimer association
Reaction: SNARE Complex [synaptic vesicle] + Ca2+ [axon terminus] → Complex (SNARE Complex/Ca2+) [synaptic vesicle]
Where:
  SNARE Complex: family of Homo sapiens SNAP23, VAMP8, STX19, VAMP3, STX11, SNAP29, VAMP1, SNAP25, VAMP2; Arabidopsis thaliana SNAP30, SNAP33, SNAP29; Aspergillus nidulans FGSC A4 ANIA_08769; Bos taurus VAMP1, SNAP25, VAMP2, VAMP3, VAMP8; Caenorhabditis briggsae A0AAE9JL12; Caenorhabditis elegans aex-4, snap-29, snb-1, ric-4; Canis lupus familiaris VAMP8; Danio rerio snap25b, vamp8, stx11a, snap25a; Drosophila melanogaster Snap29, Snap24, Syb, Snap25, nSyb; Gallus gallus SNAP25; Macaca mulatta SNAP29, SNAP23, VAMP8, SNAP25, VAMP2, STX11; Monodelphis domestica F6XYX9; Mus musculus Vamp1, Snap29, Vamp2, Stx11, Vamp8, Snap25, Stx19, Vamp3; Pan troglodytes STX19, SNAP25, SNAP23, VAMP3, SNAP29, VAMP2, STX11; Rattus norvegicus Vamp2, Vamp3, Snap29, Vamp8, Vamp1; Saccharomyces cerevisiae S288C SNC1; Schizosaccharomyces pombe 972h- syb1; Strongylocentrotus purpuratus GeneID_373401
  Complex (SNARE Complex/Ca2+) = complex of SNARE Complex, Ca2+
Next: step 2

2. Transport
Reaction: Glutamate [synaptic vesicle] → Glutamate
Activators (+): Complex (SNARE Complex/Ca2+) [synaptic vesicle]
Next: step 3, step 29, step 11, step 7, step 20

3. Heterodimer association
Reaction: Glutamate + EAAT [axon terminus] → Complex (EAAT/Glutamate) [axon terminus]
Where:
  EAAT: family of Homo sapiens SLC1A7, SLC1A3, SLC1A6, SLC1A1, SLC1A2; Anopheles gambiae 1270340, AGAP009443; Bos taurus SLC1A3, SLC1A1, SLC1A2, SLC1A7; Caenorhabditis briggsae A0AAE8ZRT6, A0AAE9FFF1; Caenorhabditis elegans glt-5, glt-1, glt-4; Canis lupus familiaris SLC1A1, SLC1A3, SLC1A6; Danio rerio slc1a1, slc1a3a, slc1a2b; Drosophila melanogaster Eaat1, Eaat2; Macaca mulatta SLC1A3, SLC1A2, SLC1A1, SLC1A7; Monodelphis domestica F6SB23, SLC1A3, SLC1A1; Mus musculus Slc1a3, Slc1a2, Slc1a7, Slc1a6, Slc1a1; Ornithorhynchus anatinus SLC1A2; Pan troglodytes SLC1A7, SLC1A3, SLC1A2, SLC1A1; Rattus norvegicus Slc1a1, Slc1a2, Slc1a6, Slc1a3, Slc1a7; Streptomyces coelicolor A3(2) SCO4498
  Complex (EAAT/Glutamate) = complex of EAAT, Glutamate
Next: step 4

4. Dissociation
Reaction: Complex (EAAT/Glutamate) → EAAT + Glutamate
Compartment: axon terminus
Next: step 3, step 5

5. Heterodimer association
Reaction: Vglut [synaptic vesicle] + Glutamate [axon terminus] → Complex (Vglut/Glutamate) [synaptic vesicle]
Where:
  Vglut: family of Homo sapiens SLC17A6, SLC17A8; Bos taurus SLC17A8, SLC17A6; Canis lupus familiaris SLC17A8, SLC17A6; Macaca mulatta SLC17A6, SLC17A8; Monodelphis domestica SLC17A6; Mus musculus Slc17a1, Slc17a6, Slc17a8; Ornithorhynchus anatinus SLC17A6, SLC17A8; Pan troglodytes SLC17A8, SLC17A6; Rattus norvegicus Slc17a6, Slc17a8
  Complex (Vglut/Glutamate) = complex of Glutamate, Vglut
Next: step 6

6. Dissociation
Reaction: Complex (Vglut/Glutamate) → Vglut + Glutamate
Compartment: synaptic vesicle
Next: step 2, step 5

7. Heterodimer association
Reaction: Glutamate + mGluR 2/3 [axon terminus] → Complex (mGluR 2/3/ Glutamate) [axon terminus]
Where:
  mGluR 2/3: family of Homo sapiens GRM2, GRM3; Bos taurus GRM3, GRM2; Gallus gallus GRM3; Macaca mulatta GRM3, GRM2; Monodelphis domestica GRM3; Mus musculus Grm3, Grm2; Pan troglodytes GRM2, GRM3; Rattus norvegicus Grm2, Grm3
  Complex (mGluR 2/3/ Glutamate) = complex of mGluR 2/3, Glutamate
Next: step 8

8. State transition
Reaction: ATP → cAMP
Compartment: axon terminus
Activators (+): Complex (mGluR 2/3/ Glutamate)
Next: step 9

9. State transition
Reaction: Ca2+ channel → Ca2+ channel {active}
Compartment: axon terminus
Inhibited by: cAMP
Next: step 10

10. Transport
Reaction: Ca2+ → Ca2+ [axon terminus]
Catalyst: Ca2+ channel {active} [axon terminus]

11. Heterodimer association
Reaction: Glutamate + KA [axon terminus] → Complex (KA/Glutamate) [axon terminus]
Where:
  KA: family of Homo sapiens GRIK2, GRIK3, GRIK1, GRIK5, GRIK4; Bos taurus GRIK3, GRIK1; Canis lupus familiaris GRIK5, GRIK3; Danio rerio grik1b, grik6; Gallus gallus GRIK2, GRIK3, GRIK4, KBP, GRIK1; Macaca mulatta GRIK5, GRIK4, GRIK3, GRIK1; Monodelphis domestica GRIK4, F7G485, F6S5B1; Mus musculus Grik5, Grik4, Grik2, Grik1, Grik3; Ornithorhynchus anatinus GRIK2, GRIK3; Pan troglodytes GRIK4, GRIK3, GRIK1, GRIK2; Rattus norvegicus Grik2, Grik4, Grik5, Grik1, Grik3
  Complex (KA/Glutamate) = complex of Glutamate, KA

12. Heterodimer association
Reaction: Glu2 + Glu4 + Glu1 → Complex (Glu4/Glu2/ Glu1)
Compartment: vesicle
Where:
  Glu2: family of Homo sapiens GRIA2; Bos taurus GRIA2; Caenorhabditis elegans glr-2; Danio rerio gria2a, gria2b; Gallus gallus GRIA2; Macaca mulatta GRIA2; Monodelphis domestica GRIA2; Mus musculus Gria2; Pan troglodytes GRIA2; Rattus norvegicus Gria2
  Glu4: family of Homo sapiens GRIA4; Danio rerio gria4b, gria4a; Macaca mulatta GRIA4; Monodelphis domestica A0A5F8G6Y9; Mus musculus Gria4; Pan troglodytes GRIA4; Rattus norvegicus Gria4
  Glu1: family of Homo sapiens GRIA1; Bos taurus GRIA1; Caenorhabditis briggsae A0AAE9EL31; Caenorhabditis elegans glr-1; Drosophila melanogaster GluRIA, GluRIB; Gallus gallus GRIA1; Macaca mulatta GRIA1; Monodelphis domestica GRIA1; Mus musculus Gria1; Pan troglodytes GRIA1
  Complex (Glu4/Glu2/ Glu1) = complex of Glu2, Glu4, Glu1
Next: step 13, step 15

13. Transport
Reaction: Complex (Glu4/Glu2/ Glu1) [vesicle] → AMPA [cytosol]
Catalyst: Complex (PICK/CaMKII) [cytosol]
Where:
  AMPA: family of Homo sapiens GRIA1, GRIA4, GRIA3, GRIA2; Bos taurus GRIA2, GRIA1; Caenorhabditis briggsae A0AAE9EL31; Caenorhabditis elegans glr-1, glr-4; Canis lupus familiaris GRIA2, GRIA3; Danio rerio gria4b, gria2a, gria4a, gria3b, gria2b; Drosophila melanogaster GluRIB, GluRIA; Gallus gallus GRIA2, GRIA1; Macaca mulatta GRIA3, GRIA1, GRIA2, GRIA4; Monodelphis domestica A0A5F8G6Y9, GRIA2, GRIA1; Mus musculus Gria1, Gria2, Gria3, Gria4; Ornithorhynchus anatinus GRIA3; Pan troglodytes GRIA1, GRIA3, GRIA2, GRIA4; Rattus norvegicus Gria4, Gria3, Gria2
  Complex (PICK/CaMKII) = complex of PICK, CaMKII
  PICK: family of Homo sapiens PICK1; Bos taurus PICK1; Canis lupus familiaris PICK1; Mus musculus Pick1; Pan troglodytes PICK1; Rattus norvegicus Pick1
  CaMKII: family of Homo sapiens CAMK2D, CAMK2B, CAMK2A; Anopheles gambiae 1272250; Bos taurus CAMK2B, CAMK2D, CAMK2A; Caenorhabditis elegans unc-43; Danio rerio camk2d1; Drosophila melanogaster CaMKII; Gallus gallus CAMK2A, CAMK2D; Macaca mulatta CAMK2D, CAMK2G; Mus musculus Camk2b, Camk2d, Camk2g, Camk2a; Pan troglodytes CAMK2D, CAMK2A; Rattus norvegicus Camk2b, Camk2g
Next: step 14

14. Transport
Reaction: AMPA → A/K
Compartment: cytosol
Catalyst: stargazin
Where:
  A/K: family of Homo sapiens GRIK2, GRIA1, GRIA4, GRIA3, GRIA2, GRIK3, GRIK1, GRIK5, GRIK4; Anopheles gambiae AGAP000803; Arabidopsis thaliana GLR3.7, GLR3.2; Bos taurus GRIK3, GRIA2, GRIK1, GRIA1; Caenorhabditis briggsae A0AAE8ZTM0, A0AAE9EL31; Caenorhabditis elegans glr-4, glr-1, glr-6; Canis lupus familiaris GRIK5, GRIK3, GRIA3, GRIA2; Danio rerio gria3b, gria2b, gria4b, gria2a, grik1b, grik6, gria4a; Drosophila melanogaster KaiR1D, GluRIB, GluRIA; Gallus gallus GRIK2, GRIA2, GRIK3, KBP, GRIK1, GRIK4, GRIA1; Macaca mulatta GRIA3, GRIK5, GRIA4, GRIK4, GRIK3, GRIA1, GRIA2, GRIK1; Monodelphis domestica GRIK4, A0A5F8G6Y9, F7G485, GRIA2, GRIA1, F6S5B1; Mus musculus Grik4, Gria2, Gria3, Grik3, Gria1, Grik5, Grik2, Gria4, Grik1; Ornithorhynchus anatinus GRIK2, GRIK3, GRIA3; Pan troglodytes GRIA3, GRIK3, GRIK1, GRIK2, GRIK4, GRIA1, GRIA2, GRIA4; Rattus norvegicus Gria4, Grik4, Grik5, Grik1, Gria3, Gria2, Grik2, Grik3
  stargazin: family of Homo sapiens CACNG5, CACNG2; Bos taurus CACNG5; Danio rerio cacng5b; Macaca mulatta CACNG2; Mus musculus Cacng2, Cacng5; Pan troglodytes CACNG2, CACNG5; Rattus norvegicus Cacng2
Next: step 29

15. Transport
Reaction: Complex (Glu4/Glu2/ Glu1) [vesicle] → AMPA [lysosome]
Next: step 26

16. Heterodimer association
Reaction: NR2D + NR2A → NMDA
Compartment: vesicle
Where:
  NR2D: family of Homo sapiens GRIN2D; Mus musculus Grin2d; Rattus norvegicus Grin2d
  NR2A: family of Homo sapiens GRIN2A; Canis lupus familiaris GRIN2A; Macaca mulatta GRIN2A; Monodelphis domestica A0A5F8HDP6; Mus musculus Grin2a; Rattus norvegicus Grin2a
  NMDA: family of Homo sapiens GRIN2C, GRIN2A, GRIN2D, GRIN3A, GRIN1, GRIN2B; Anopheles gambiae 1281696; Bos taurus GRIN2B, GRIN3A; Caenorhabditis briggsae A0AAE9EC97; Caenorhabditis elegans nmr-1; Canis lupus familiaris GRIN2A, GRIN3A, GRIN1, GRIN2B; Danio rerio grin1a, grin1b; Drosophila melanogaster Nmdar1; Gallus gallus GRIN1, GRIN2B; Macaca mulatta GRIN1, GRIN2B, GRIN3A, GRIN2A; Monodelphis domestica A0A5F8HDP6, GRIN2B; Mus musculus Grin3b, Grin3a, Grin2c, Grin1, Grin2d, Grin2b, Grin2a; Pan troglodytes GRIN3A, GRIN2B; Rattus norvegicus Grin2b, Grin2a, Grin2c, Grin2d, Grin3b, Grin1
Next: step 21, step 19

17. Heterodimer association
Reaction: NR3 + NR2C → NMDA
Compartment: vesicle
Where:
  NR3: family of Homo sapiens GRIN3A; Bos taurus GRIN3A; Canis lupus familiaris GRIN3A; Macaca mulatta GRIN3A; Mus musculus Grin3b, Grin3a; Pan troglodytes GRIN3A; Rattus norvegicus Grin3b
  NR2C: family of Homo sapiens GRIN2C, GRIN2A, GRIN2D; Canis lupus familiaris GRIN2A; Macaca mulatta GRIN2A; Monodelphis domestica A0A5F8HDP6; Mus musculus Grin2d, Grin2a, Grin2c; Rattus norvegicus Grin2c, Grin2d, Grin2a
Next: step 21, step 19

18. Heterodimer association
Reaction: NR2B + NR1 → NMDA
Compartment: vesicle
Where:
  NR2B: family of Homo sapiens GRIN2A, GRIN2B; Bos taurus GRIN2B; Canis lupus familiaris GRIN2A, GRIN2B; Gallus gallus GRIN2B; Macaca mulatta GRIN2A, GRIN2B; Monodelphis domestica GRIN2B, A0A5F8HDP6; Mus musculus Grin2b, Grin2a; Pan troglodytes GRIN2B; Rattus norvegicus Grin2b, Grin2a
  NR1: family of Homo sapiens GRIN1; Anopheles gambiae 1281696; Caenorhabditis briggsae A0AAE9EC97; Caenorhabditis elegans nmr-1; Canis lupus familiaris GRIN1; Danio rerio grin1b, grin1a; Drosophila melanogaster Nmdar1; Gallus gallus GRIN1; Macaca mulatta GRIN1; Mus musculus Grin1; Rattus norvegicus Grin1
Next: step 21, step 19

19. Transport
Reaction: NMDA [vesicle] + PSD95 [cytosol] → Complex (NMDA/PSD95) [cytosol]
Where:
  PSD95: family of Homo sapiens SHANK1, SHANK3; Caenorhabditis briggsae A0AAE9J848; Caenorhabditis elegans shn-1; Drosophila melanogaster Prosap; Macaca mulatta SHANK2, SHANK3; Mus musculus Shank1, Shank3; Rattus norvegicus Shank3, Shank1
  Complex (NMDA/PSD95) = complex of PSD95, NMDA
Next: step 20

20. Heterodimer association
Reaction: Glutamate + Complex (NMDA/PSD95) [cytosol] → s218 [cytosol]
Where:
  s218 = complex of Glutamate, PSD95, NMDA {active}
Next: step 30, step 31, step 32

21. Transport
Reaction: NMDA [vesicle] → NMDA [lysosome]
Next: step 22

22. State transition
Reaction: NMDA → (degraded)
Compartment: lysosome

23. Heterodimer association
Reaction: Glu2 + Glu4 + Glu3 → Complex (Glu4/Glu3/ Glu2)
Compartment: vesicle
Where:
  Glu3: family of Homo sapiens GRIA3; Canis lupus familiaris GRIA3; Danio rerio gria3b; Macaca mulatta GRIA3; Mus musculus Gria3; Ornithorhynchus anatinus GRIA3; Pan troglodytes GRIA3; Rattus norvegicus Gria3
  Complex (Glu4/Glu3/ Glu2) = complex of Glu3, Glu4, Glu2
Next: step 25, step 24

24. Transport
Reaction: Complex (Glu4/Glu3/ Glu2) [vesicle] <=> A/K [cytosol]
Catalyst: NSF [cytosol]
Where:
  NSF: family of Homo sapiens NSF; Bos taurus NSF; Caenorhabditis elegans nsf-1; Dictyostelium discoideum nsfA; Drosophila melanogaster comt, CG31495; Gallus gallus NSF; Macaca mulatta NSF; Monodelphis domestica NSF; Mus musculus Nsf; Neurospora crassa OR74A NCU03387; Pan troglodytes NSF; Plasmodium falciparum 3D7 PF3D7_0303000; Rattus norvegicus Nsf; Saccharomyces cerevisiae S288C SEC18; Schizosaccharomyces pombe 972h- sec18; Trypanosoma brucei brucei TREU927 TB927.1.1560; Xenopus tropicalis nsf
Next: step 29

25. Transport
Reaction: Complex (Glu4/Glu3/ Glu2) [vesicle] → AMPA [lysosome]
Next: step 26

26. State transition
Reaction: AMPA → (degraded)
Compartment: lysosome

27. Heterodimer association
Reaction: KA5 + KA2 + KA4 + KA3 + KA1 → KA
Compartment: vesicle
Where:
  KA5: family of Homo sapiens GRIK5; Canis lupus familiaris GRIK5; Macaca mulatta GRIK5; Mus musculus Grik5; Rattus norvegicus Grik5
  KA2: family of Homo sapiens GRIK2; Gallus gallus GRIK2; Monodelphis domestica F7G485; Mus musculus Grik2; Ornithorhynchus anatinus GRIK2; Pan troglodytes GRIK2; Rattus norvegicus Grik2
  KA4: family of Homo sapiens GRIK4; Gallus gallus GRIK4; Macaca mulatta GRIK4; Monodelphis domestica GRIK4; Mus musculus Grik4; Pan troglodytes GRIK4; Rattus norvegicus Grik4
  KA3: family of Homo sapiens GRIK3; Bos taurus GRIK3; Canis lupus familiaris GRIK3; Gallus gallus GRIK3; Macaca mulatta GRIK3; Mus musculus Grik3; Ornithorhynchus anatinus GRIK3; Pan troglodytes GRIK3; Rattus norvegicus Grik3
  KA1: family of Homo sapiens GRIK1; Bos taurus GRIK1; Gallus gallus GRIK1; Macaca mulatta GRIK1; Monodelphis domestica F6S5B1; Mus musculus Grik1; Pan troglodytes GRIK1; Rattus norvegicus Grik1
Next: step 33, step 28

28. Transport
Reaction: KA [vesicle] → A/K [cytosol]
Catalyst: ? [cytosol]
Next: step 29

29. Heterodimer association
Reaction: Glutamate + A/K [cytosol] → s221 [cytosol]
Where:
  s221 = complex of Glutamate, A/K {active}
Next: step 30, step 31, step 32

30. Transport
Reaction: Na+ → Na+ [cytosol]
Activators (+): s218 [cytosol] | s221 [cytosol]

31. Transport
Reaction: K+ [cytosol] → K+
Activators (+): s221 [cytosol] | s218 [cytosol]

32. Transport
Reaction: Ca2+ → Ca2+ [cytosol]
Activators (+): s218 [cytosol] | s221 [cytosol]

33. Transport
Reaction: KA [vesicle] → KA [lysosome]
Next: step 34

34. State transition
Reaction: KA → (degraded)
Compartment: lysosome

Participating genes (42): CACNG2, CACNG5, CAMK2A, CAMK2B, CAMK2D, GRIA1, GRIA2, GRIA3, GRIA4, GRIK1, GRIK2, GRIK3, GRIK4, GRIK5, GRIN1, GRIN2A, GRIN2B, GRIN2C, GRIN2D, GRIN3A, GRM2, GRM3, NSF, PICK1, SHANK1, SHANK3, SLC17A6, SLC17A8, SLC1A1, SLC1A2, SLC1A3, SLC1A6, SLC1A7, SNAP23, SNAP25, SNAP29, STX11, STX19, VAMP1, VAMP2, VAMP3, VAMP8